MOV10L1: pathway-derived functional interactions
Reactome functional interaction network. Organism: Homo sapiens.

- MOV10L1 is acted on by [activation] FKBP6, HSP90AA1.
- MOV10L1 is acted on by [catalysis] HENMT1.
- MOV10L1 is functionally linked, without direction, to [same complex, shared input] ASZ1, DDX4, PIWIL2, TDRD1, TDRD12.
- MOV10L1 is functionally linked, without direction, to [shared input] MAEL, PIWIL4, TDRD9, TDRKH.